# mRNA-capping enzyme
KEGG ortholog K13917
Symbol: RNGTT
EC: 2.7.7.50, 3.6.1.74

Reactions catalysed:
  GTP + (5')ppPur-mRNA <=> Diphosphate + G(5')pppPur-mRNA (R03828)
  5'-Triphospho-[mRNA] + H2O <=> (5')ppPur-mRNA + Orthophosphate (R10814)

Pathways:
  mRNA surveillance pathway (map03015)

Functional classification:
  KEGG Orthology (KO) > Brite Hierarchies > Protein families: genetic information processing > Messenger RNA biogenesis
  Enzymes > 2. Transferases > 2.7  Transferring phosphorus-containing groups > 2.7.7  Nucleotidyltransferases > 2.7.7.50  mRNA guanylyltransferase
  Enzymes > 3. Hydrolases > 3.6  Acting on acid anhydrides > 3.6.1  In phosphorus-containing anhydrides > 3.6.1.74  mRNA 5'-phosphatase
  Messenger RNA biogenesis > Eukaryotic type > mRNA processing factors > 5' end processing > Capping factors

Genes in model organisms:
  Homo sapiens (human): RNGTT
  Mus musculus (house mouse): Rngtt
  Drosophila melanogaster (fruit fly): mRNA-cap
  Caenorhabditis elegans (nematode): cel-1
  Arabidopsis thaliana (thale cress): AT3G09100, AT5G01290, AT5G28210
  Rattus norvegicus (rat): Rngtt
  Danio rerio (zebrafish): rngtt
  Oryza sativa japonica (Japanese rice): 4350086, 4351709

Cross-references:
  GO: 0004484

References:
  Pillutla RC et al. Recombinant human mRNA cap methyltransferase binds capping enzyme/RNA polymerase IIo complexes. J Biol Chem 273:21443-6 (1998) PMID:9705270
